Relations of Homo sapiens NPL in PathBank, through Pathway Commons
The pairs below are inferred automatically from reactions and complexes. Any citations are for those, not for the pair itself.

NPL catalyses a step that precedes the step catalysed by GPT [PMID 1931970, 9119391, 11863375, 16147865, 22692205]; GPT2 [PMID 11863375]; LDHA [PMID 1996957, 2440048, 3435492, 11276087, 11377399, 16147865 and 4 more]; ME1; PC; PKLR.